A KEGG ortholog group

Functional classification
  KEGG Orthology (KO) > Brite Hierarchies > Viral protein families > Viral proteins
  Enzymes > 3. Hydrolases > 3.2  Glycosylases > 3.2.1  Glycosidases, i.e. enzymes that hydrolyse O- and S-glycosyl compounds > 3.2.1.17  lysozyme
  Viral proteins > dsDNA viruses (phages) > Escherichia phage

The ortholog described above: Straboviridae endolysin
KEGG ortholog K26031
Symbol: E
EC: 3.2.1.17

Cross-references
  GO: 0003796
  CAZy: GH24

References
  Inouye M et al. The amino acid sequence of T4 phage lysozyme. IV. Dilute acid hydrolysis and the order of tryptic peptides. J Biol Chem 245:3479-84 (1970) PMID:5470817
  Tsugita A and Inouye M. Purification of bacteriophage T4 lysozyme. J Biol Chem 243:391-7 (1968) PMID:4865643
